MNXR206942: reaction in the MetaNetX namespace

Reaction: 2 Ferricytochrome c (MNXM1582433) [side 1] + sulfite (MNXM726339) [side 2] + H2O (WATER) [side 2] = 2 Ferrocytochrome C (MNXM1582439) [side 1] + 2 H(+) (MNXM1) [side 1] + sulfate (MNXM58) [side 2]
Mass and charge balanced. Transport between compartments.
Compounds:
- Ferricytochrome c (MNXM1582433; vmhM:ficytC), C42H52FeN8O6S2, charge 1, SMILES CN=C(O)C(N)CSC(C)C1=C(C)/C2=C/C3=C(C(C)SCC(N)C(=O)[N-]C)C(C)=C(/C=C4NC(=C\C5=N/C(=C\C1=N2)C(C)=C5CCC(=O)O)/C(CCC(=O)[O-])=C\4C)N3.[Fe+3]
- sulfite (MNXM726339; chebi:17359), O3S, charge -2, SMILES O=S([O-])[O-]
- H2O (WATER; mnx:WATER), H2O, charge 0, SMILES [H]O[H]
- Ferrocytochrome C (MNXM1582439; vmhM:focytC), C42H52FeN8O6S2, charge 0, SMILES CN=C(O)C(N)CSC(C)C1=C(C)/C2=C/C3=C(C(C)SCC(N)C(=O)[N-]C)C(C)=C(/C=C4NC(=C\C5=N/C(=C\C1=N2)C(C)=C5CCC(=O)O)/C(CCC(=O)[O-])=C\4C)N3.[Fe+2]
- H(+) (MNXM1; mnx:PROTON), H, charge 1, SMILES [H+]
- sulfate (MNXM58; chebi:16189), O4S, charge -2, SMILES O=S(=O)([O-])[O-]

The same reaction in each source database:
- VMH SULFOX: Water [cytosol] + Sulfite [cytosol] + 2 Ferricytochrome c [mitochondrion] => 2 h [cytosol] + 2 Ferrocytochrome C [mitochondrion] + sulfate [cytosol]
